chronic high fat diet
Key event 1454, AOP-Wiki

Level of organisation: Individual
Downstream events: decreased dopamine

Part of:
- Epigenetic modification of PPARG leading to adipogenesis (AOP 72, as molecular initiating event)